levomepromazine maleate
Homo sapiens, Comparative Toxicogenomics Database, MeSH C017901

Levomepromazine maleate results in decreased activity of protein:
- KCNH2 (PMID 28551711)
